A drug

## Properties
* Formula: C23H26N6O2. (CH4SO3)2
* Exact mass: 610.188
* Mol weight: 610.7029

## Efficacy
* Anti-inflammatory, IL-12/IL-23 inhibitor

## Targets
* IL12
* IL23A

## Pathways of the targets
* Cytokine-cytokine receptor interaction (hsa04060)
* Jak-STAT signaling pathway (hsa04630)

## Class
* Other
* DG02019  Interleukin inhibitor

Name of this drug: Apilimod mesylate (USAN)
KEGG drug D06556

## Classification
* Target-based classification of drugs > Cytokines > Class I cytokines > interleukin 12 > Apilimod
* Target-based classification of drugs > Cytokines > Class I cytokines > interleukin 23 subunit alpha > Apilimod

## Comment
* Treatment of inflammatory diseases

## Cross-references
* CAS: 870087-36-8
* PubChem: 47208212
* LigandBox: D06556
